Organism: Drosophila melanogaster

Receptors in cell-cell communication lists:
- Lgr1: listed by FlyPhoneDB, FlyPhoneDB2; other; high rank; annotation

Ligand: Gpa2